Reaction: L-Adrenaline <-> L-Adrenaline (SABIO-RK)

Homo sapiens: enzyme, SLC22A2 (O15244). Source: Differential pharmacological in vitro properties of organic cation transporters and regional distribution in rat brain (PMID 16581093).
  - L-Adrenaline => L-Adrenaline
Homo sapiens: enzyme, SLC22A1 (O15245). Source: Amino acids in transmembrane helix 1 confer major functional differences between human and mouse orthologs of the polyspecific membrane transporter OCT1 (PMID 35469921).
  - L-Adrenaline => L-Adrenaline
Homo sapiens: enzyme, SLC22A3 (O75751). Source: Differential pharmacological in vitro properties of organic cation transporters and regional distribution in rat brain (PMID 16581093).
  - L-Adrenaline => L-Adrenaline
Mus musculus: enzyme, Slc22a1 (O08966). Source: Amino acids in transmembrane helix 1 confer major functional differences between human and mouse orthologs of the polyspecific membrane transporter OCT1 (PMID 35469921).
  - L-Adrenaline => L-Adrenaline
Rattus norvegicus: enzyme, Slc22a3 (O88446). Source: Differential pharmacological in vitro properties of organic cation transporters and regional distribution in rat brain (PMID 16581093).
  - L-Adrenaline => L-Adrenaline; tissue brain
Rattus norvegicus: enzyme, Slc22a1 (Q63089). Source: Differential pharmacological in vitro properties of organic cation transporters and regional distribution in rat brain (PMID 16581093).
  - L-Adrenaline => L-Adrenaline; tissue brain
Rattus norvegicus: enzyme, Slc22a2 (Q9R0W2). Source: Differential pharmacological in vitro properties of organic cation transporters and regional distribution in rat brain (PMID 16581093).
  - L-Adrenaline => L-Adrenaline; tissue brain
Rattus norvegicus: enzyme, Slc22a2 (Q9R0W2). Source: Transport of monoamine transmitters by the organic cation transporter type 2, OCT2 (PMID 9812985).
  - L-Adrenaline => L-Adrenaline; tissue kidney
  - L-Adrenaline => L-Adrenaline; tissue kidney; inhibited by Disprocynium 24
  - L-Adrenaline => L-Adrenaline; tissue kidney; inhibited by Corticosterone